Caption: For details, see the Results and Discussion section. N-T, N-terminus; C-T, C-terminus; N-lobe and C-lobe, lobes of catalytic domain. The numbers associated with the disordered regulatory domain denote the relevant amino acid residues (Asp313, Gly340 and Lys376) at the C-termini of FLAG–MST3(Δ314–431), FLAG–MST3(Δ341–431) and FLAG–MST3(Δ377–431) respectively.
Paper: A novel non-canonical mechanism of regulation of MST3 (mammalian Sterile20-related kinase 3). Stephen J. Fuller, et al. Biochem J. 2012 Mar 15;442(Pt 3):595-610. PMC3286863, F9
Pathway figure: A novel non-canonical mechanism of regulation of MST3 (mammalian Sterile20-related kinase 3)
